A compound

[Properties]
Formula: C15H13Br3O2
Exact mass: 461.8466
Mol weight: 464.97

[Reactions]
Tetrabromobisphenol A <=> this compound + Hydrobromic acid (R06876, EC 1.97.1.-)
this compound <=> Dibromobisphenol A + Hydrobromic acid (R06877, EC 1.97.1.-)

[Pathways]
Bisphenol degradation (map00363)
Microbial metabolism in diverse environments (map01120)

Name of this compound: Tribromobisphenol A
KEGG compound C13621
Also called: 3,3',5-Tribromobisphenol A

[Cross-references]
CAS: 6386-73-8
PubChem: 586239
NIKKAJI: J207.000F
